Organism: Homo sapiens
Modification: acetylation

Substrates and sites (the sources may list a subunit or partner of the modifying enzyme):
H3-3B: Lys10 [SIGNOR; PMID 34811519]; Lys15 [SIGNOR; PMID 34811519]
H3-4: Lys10 [SIGNOR; PMID 34811519]; Lys15 [SIGNOR; PMID 34811519]
H3-5: Lys10 [SIGNOR; PMID 34811519]; Lys15 [SIGNOR; PMID 34811519]
H3-7: Lys10 [SIGNOR; PMID 34811519]; Lys15 [SIGNOR; PMID 34811519]
H3C13: Lys10 [SIGNOR; PMID 34811519]; Lys15 [SIGNOR; PMID 34811519]
H3C3: Lys10 [SIGNOR; PMID 34811519]; Lys15 [SIGNOR; PMID 34811519]
H3Y1: Lys10 [SIGNOR; PMID 34811519]
H3Y2: Lys10 [SIGNOR; PMID 34811519]

Enzyme: TADA2B
Protein name: Transcriptional adapter 2-beta